Reaction: H(+) (MNXM1) + 22-oxodocosanoate (MNXM6762) + NADPH (MNXM738702) = NADP(+) (MNXM5) + 22-hydroxydocosanoate (MNXM6761)
Mass and charge balanced.
Compounds:
- H(+) (MNXM1; mnx:PROTON), H, charge 1, SMILES [H+]
- 22-oxodocosanoate (MNXM6762; chebi:76298), C22H41O3, charge -1, SMILES O=CCCCCCCCCCCCCCCCCCCCCC(=O)[O-]
- NADPH (MNXM738702; chebi:57783), C21H26N7O17P3, charge -4, SMILES NC(=O)C1=CN([C@@H]2O[C@H](COP(=O)([O-])OP(=O)([O-])OC[C@H]3O[C@@H](N4C=NC5=C4N=CN=C5N)[C@H](OP(=O)([O-])[O-])[C@@H]3O)[C@@H](O)[C@H]2O)C=CC1
- NADP(+) (MNXM5; chebi:58349), C21H25N7O17P3, charge -3, SMILES NC(=O)C1=CC=C[N+]([C@@H]2O[C@H](COP(=O)([O-])OP(=O)([O-])OC[C@H]3O[C@@H](N4C=NC5=C4N=CN=C5N)[C@H](OP(=O)([O-])[O-])[C@@H]3O)[C@@H](O)[C@H]2O)=C1
- 22-hydroxydocosanoate (MNXM6761; chebi:76304), C22H43O3, charge -1, SMILES O=C([O-])CCCCCCCCCCCCCCCCCCCCCO

The same reaction in each source database:
- ModelSEED: NADP + 22-Hydroxydocosanoate = NADPH + H+ + 22-Oxo-docosanoate

Names: RXN-12156.c
EC numbers: 1.1.1.-
Source identifiers: ModelSEED rxn22476
MetaNetX MNXR176288
